# perilipin-2
KEGG ortholog K17284
Symbol: PLIN2, ADRP

[Pathways]
- PPAR signaling pathway (map03320)

[Functional classification]
- KEGG Orthology (KO) > Brite Hierarchies > Protein families: signaling and cellular processes > Exosome
- Exosome > Exosomal proteins > Exosomal proteins of breast milk

[Genes in model organisms]
- Homo sapiens (human): PLIN2
- Mus musculus (house mouse): Plin2
- Drosophila melanogaster (fruit fly): Lsd-2
- Rattus norvegicus (rat): Plin2
- Danio rerio (zebrafish): plin2

[References]
- Heid HW et al. Adipocyte differentiation-related protein is secreted into milk as a constituent of milk lipid globule membrane. Biochem J 320 ( Pt 3):1025-30 (1996) PMID:9003395
- Gronke S et al. Control of fat storage by a Drosophila PAT domain protein. Curr Biol 13:603-6 (2003) doi:10.1016/S0960-9822(03)00175-1
